Curated chemical-gene interactions, Comparative Toxicogenomics Database (part 20 of 72)
Organism: Homo sapiens

- [Air Pollutants results in increased abundance of the compound] which results in decreased methylation of ERBB4 gene (PMID 36442402)
- [Air Pollutants results in increased abundance of the compound] which results in decreased expression of ERBIN mRNA (PMID 37586242)
- oxidized-L-alpha-1-palmitoyl-2-arachidonoyl-sn-glycero-3-phosphorylcholine promotes the reaction [the compound affects the expression of ERBIN mRNA] (PMID 17655762)
- the compound promotes the reaction [oxidized-L-alpha-1-palmitoyl-2-arachidonoyl-sn-glycero-3-phosphorylcholine affects the expression of ERBIN mRNA] (PMID 17655762)
- [Air Pollutants results in increased abundance of the compound] which results in decreased expression of ERCC4 mRNA (PMID 37586242)
- [Air Pollutants results in increased abundance of the compound] which results in increased methylation of ERCC4 promoter (PMID 29615218)
- [Air Pollutants results in increased abundance of the compound] which results in decreased expression of ERCC6L mRNA (PMID 37586242, 38156290)
- [Air Pollutants results in increased abundance of the compound] which results in decreased expression of ERCC6L2-AS1 mRNA (PMID 38156290)
- [Air Pollutants results in increased abundance of the compound analog] which results in increased expression of EREG mRNA (PMID 38156290)
- [Air Pollutants results in increased abundance of the compound] which results in increased expression of EREG mRNA (PMID 38156290)
- [Air Pollutants results in increased abundance of the compound analog] which results in increased expression of ERFE mRNA (PMID 38156290)
- [Air Pollutants results in increased abundance of the compound] which results in increased expression of ERFE mRNA (PMID 38156290)
- [Air Pollutants results in increased abundance of the compound] which results in decreased expression of ERGIC1 mRNA (PMID 38156290)
- [Air Pollutants results in increased abundance of the compound] which results in decreased expression of ERH mRNA (PMID 37586242)
- [[Gasoline co-treated with isobutyl alcohol] results in increased abundance of [the compound co-treated with Polycyclic Aromatic Hydrocarbons]] which results in increased expression of ERH mRNA (PMID 29432896)
- [Air Pollutants results in increased abundance of the compound] which results in decreased expression of ERI1 mRNA (PMID 37586242)
- [Air Pollutants results in increased abundance of the compound] which affects the methylation of ERICH1 gene (PMID 35835166)
- 2-methyl-2H-pyrazole-3-carboxylic acid (2-methyl-4-o-tolylazophenyl)amide inhibits the reaction [the compound results in increased expression of ERICH5 mRNA] (PMID 28655636)
- [Air Pollutants results in increased abundance of the compound] which results in decreased expression of ERLEC1 mRNA (PMID 37586242)
- [Air Pollutants results in increased abundance of the compound] which results in decreased expression of ERLIN1 mRNA (PMID 37586242)
- [Air Pollutants results in increased abundance of the compound] which results in decreased expression of ERLIN2 mRNA (PMID 37586242)
- [Air Pollutants results in increased abundance of the compound analog] which results in increased expression of ERN1 mRNA (PMID 38156290)
- [Air Pollutants results in increased abundance of the compound] which results in increased expression of ERN1 mRNA (PMID 38156290)
- hyperoside inhibits the reaction [the compound results in increased phosphorylation of ERN1 protein] (PMID 38848825)
- [Air Pollutants results in increased abundance of the compound] which results in increased expression of ERO1B mRNA (PMID 38156290)
- oxidized-L-alpha-1-palmitoyl-2-arachidonoyl-sn-glycero-3-phosphorylcholine promotes the reaction [the compound affects the expression of ERP29 mRNA] (PMID 17655762)
- the compound promotes the reaction [oxidized-L-alpha-1-palmitoyl-2-arachidonoyl-sn-glycero-3-phosphorylcholine affects the expression of ERP29 mRNA] (PMID 17655762)
- oxidized-L-alpha-1-palmitoyl-2-arachidonoyl-sn-glycero-3-phosphorylcholine promotes the reaction [the compound affects the expression of ERP44 mRNA] (PMID 17655762)
- the compound promotes the reaction [oxidized-L-alpha-1-palmitoyl-2-arachidonoyl-sn-glycero-3-phosphorylcholine affects the expression of ERP44 mRNA] (PMID 17655762)
- [Air Pollutants results in increased abundance of the compound analog] which results in decreased expression of ERRFI1 mRNA (PMID 38156290)
- [Air Pollutants results in increased abundance of the compound] which results in decreased expression of ERRFI1 mRNA (PMID 37586242, 38156290)
- [[Gasoline co-treated with Ethanol] results in increased abundance of [the compound co-treated with Polycyclic Aromatic Hydrocarbons]] which results in decreased expression of ERRFI1 mRNA (PMID 29432896)
- [Air Pollutants results in increased abundance of the compound] which results in decreased expression of ERVK3-1 mRNA (PMID 37586242)
- [Air Pollutants results in increased abundance of the compound] which results in increased expression of ERVMER34-1 mRNA (PMID 37586242)
- [Air Pollutants results in increased abundance of the compound] which results in increased expression of ERVW-1 mRNA (PMID 37586242)
- [Air Pollutants results in increased abundance of the compound] which results in decreased expression of ESF1 mRNA (PMID 37586242)
- [Air Pollutants results in increased abundance of the compound] which results in decreased expression of ESM1 mRNA (PMID 37586242)
- [Air Pollutants results in increased abundance of the compound] which results in decreased expression of ESPL1 mRNA (PMID 37586242, 38156290)
- [Air Pollutants results in increased abundance of the compound analog] which results in decreased expression of ESPN mRNA (PMID 38156290)
- [Air Pollutants results in increased abundance of the compound] which results in decreased expression of ESPN mRNA (PMID 38156290)
- [Air Pollutants results in increased abundance of the compound] which results in decreased expression of ESR1 mRNA (PMID 38156290)
- alpha-naphthoflavone inhibits the reaction [the compound analog inhibits the reaction [Estradiol binds to ESR1 protein]] (PMID 15253042)
- the compound analog inhibits the reaction [Estradiol binds to ESR1 protein] (PMID 15253042)
- [Vehicle Emissions results in increased abundance of the compound] which results in increased expression of ESR1 mRNA (PMID 36877189)
- 2-methyl-2H-pyrazole-3-carboxylic acid (2-methyl-4-o-tolylazophenyl)amide inhibits the reaction [the compound results in decreased expression of ESRP1 mRNA] (PMID 28655636)
- [Vehicle Emissions results in increased abundance of the compound] which results in decreased expression of ESRP1 mRNA (PMID 36877189)
- [Air Pollutants results in increased abundance of the compound] which results in decreased expression of ESYT1 mRNA (PMID 37586242)
- [Air Pollutants results in increased abundance of the compound] which results in decreased expression of ETAA1 mRNA (PMID 37586242)
- [Air Pollutants results in increased abundance of the compound] which results in decreased expression of ETF1 mRNA (PMID 37586242)
- [Air Pollutants results in increased abundance of the compound] which results in decreased expression of ETFA mRNA (PMID 37586242)
- [Air Pollutants results in increased abundance of the compound] which results in decreased expression of ETFB mRNA (PMID 38156290)
- 2-methyl-2H-pyrazole-3-carboxylic acid (2-methyl-4-o-tolylazophenyl)amide inhibits the reaction [the compound results in decreased expression of ETFDH mRNA] (PMID 28655636)
- [Air Pollutants results in increased abundance of the compound] which results in decreased expression of ETFDH mRNA (PMID 37586242)
- [Air Pollutants results in increased abundance of the compound] which results in decreased expression of ETFRF1 mRNA (PMID 37586242)
- [Air Pollutants results in increased abundance of the compound] which results in decreased expression of ETHE1 mRNA (PMID 37586242)
- [Air Pollutants results in increased abundance of the compound analog] which results in decreased expression of ETNK2 mRNA (PMID 38156290)
- [Air Pollutants results in increased abundance of the compound] which results in decreased expression of ETNK2 mRNA (PMID 38156290)
- [Air Pollutants results in increased abundance of the compound] which results in increased expression of ETNK2 mRNA (PMID 37586242)
- 2-methyl-2H-pyrazole-3-carboxylic acid (2-methyl-4-o-tolylazophenyl)amide inhibits the reaction [the compound results in decreased expression of ETS1 mRNA] (PMID 28655636)
- [Air Pollutants results in increased abundance of the compound] which results in decreased expression of ETS1 mRNA (PMID 36442402)
- [Air Pollutants results in increased abundance of the compound] which results in decreased methylation of ETS1 gene (PMID 36442402)
- [[Gasoline co-treated with 1-Butanol] results in increased abundance of [the compound co-treated with Polycyclic Aromatic Hydrocarbons]] which results in increased expression of ETS1 mRNA (PMID 29432896)
- [[Gasoline co-treated with Ethanol] results in increased abundance of [the compound co-treated with Polycyclic Aromatic Hydrocarbons]] which results in increased expression of ETS1 mRNA (PMID 29432896)
- [Air Pollutants results in increased abundance of the compound analog] which results in decreased expression of ETS2 mRNA (PMID 38156290)
- [Air Pollutants results in increased abundance of the compound] which results in decreased expression of ETS2 mRNA (PMID 38156290)
- [Air Pollutants results in increased abundance of the compound] which results in decreased methylation of ETS2 gene (PMID 36442402)
- [Air Pollutants results in increased abundance of the compound] which results in increased expression of ETS2 mRNA (PMID 36442402)
- [Air Pollutants results in increased abundance of the compound analog] which results in increased expression of ETV1 mRNA (PMID 38156290)
- [Air Pollutants results in increased abundance of the compound analog] which results in decreased expression of ETV2 mRNA (PMID 38156290)
- [Air Pollutants results in increased abundance of the compound] which results in decreased expression of ETV2 mRNA (PMID 38156290)
- [Air Pollutants results in increased abundance of the compound analog] which results in increased expression of ETV4 mRNA (PMID 38156290)
- [Air Pollutants results in increased abundance of the compound] which results in increased expression of ETV4 mRNA (PMID 38156290)
- [Air Pollutants results in increased abundance of the compound analog] which results in increased expression of ETV5 mRNA (PMID 38156290)
- [Air Pollutants results in increased abundance of the compound] which results in increased expression of ETV5 mRNA (PMID 38156290)
- [Air Pollutants results in increased abundance of the compound] which results in decreased expression of ETV7 mRNA (PMID 38156290)
- [Air Pollutants results in increased abundance of the compound] which results in decreased expression of EVA1A mRNA (PMID 37586242)
- [Air Pollutants results in increased abundance of the compound] which results in decreased expression of EVA1C mRNA (PMID 38156290)
- [Air Pollutants results in increased abundance of the compound] which results in increased expression of EVC2 mRNA (PMID 38156290)
- 2-methyl-2H-pyrazole-3-carboxylic acid (2-methyl-4-o-tolylazophenyl)amide inhibits the reaction [the compound results in decreased expression of EVI5L mRNA] (PMID 28655636)
- [Air Pollutants results in increased abundance of the compound] which results in increased expression of EVL mRNA (PMID 37586242)
- [Air Pollutants results in increased abundance of the compound] which results in increased expression of EVPL mRNA (PMID 37586242)
- [Air Pollutants results in increased abundance of the compound] which results in increased expression of EVX1 mRNA (PMID 37586242)
- [Vehicle Emissions results in increased abundance of the compound] which results in increased expression of EXD2 mRNA (PMID 36877189)
- [Air Pollutants results in increased abundance of the compound] which results in decreased expression of EXOC1 mRNA (PMID 37586242)
- [[Gasoline co-treated with isobutyl alcohol] results in increased abundance of [the compound co-treated with Polycyclic Aromatic Hydrocarbons]] which results in decreased expression of EXOC2 mRNA (PMID 29432896)
- [Vehicle Emissions results in increased abundance of the compound] which results in increased expression of EXOC2 mRNA (PMID 36877189)
- [[Gasoline co-treated with 1-Butanol] results in increased abundance of [the compound co-treated with Polycyclic Aromatic Hydrocarbons]] which results in increased expression of EXOC3 mRNA (PMID 29432896)
- [[Gasoline co-treated with Ethanol] results in increased abundance of [the compound co-treated with Polycyclic Aromatic Hydrocarbons]] which results in increased expression of EXOC3 mRNA (PMID 29432896)
- [Gasoline results in increased abundance of [the compound co-treated with Polycyclic Aromatic Hydrocarbons]] which results in increased expression of EXOC3 mRNA (PMID 29432896)
- [Air Pollutants results in increased abundance of the compound] which results in increased expression of EXOC3L4 mRNA (PMID 37586242)
- [Air Pollutants results in increased abundance of the compound] which results in increased expression of EXOC4 mRNA (PMID 37586242)
- [Air Pollutants results in increased abundance of the compound] which results in decreased expression of EXOC5 mRNA (PMID 37586242)
- [Vehicle Emissions results in increased abundance of the compound] which results in increased expression of EXOC5 mRNA (PMID 36877189)
- [Air Pollutants results in increased abundance of the compound] which results in decreased expression of EXOC8 mRNA (PMID 37586242)
- 2-methyl-2H-pyrazole-3-carboxylic acid (2-methyl-4-o-tolylazophenyl)amide inhibits the reaction [the compound results in increased expression of EXOSC2 mRNA] (PMID 28655636)
- [[Gasoline co-treated with isobutyl alcohol] results in increased abundance of [the compound co-treated with Polycyclic Aromatic Hydrocarbons]] which results in decreased expression of EXOSC2 mRNA (PMID 29432896)
- [[Gasoline co-treated with 1-Butanol] results in increased abundance of [the compound co-treated with Polycyclic Aromatic Hydrocarbons]] which results in increased expression of EXOSC5 mRNA (PMID 29432896)
- [[Gasoline co-treated with 1-Butanol] results in increased abundance of [the compound co-treated with Polycyclic Aromatic Hydrocarbons]] which results in decreased expression of EXOSC8 mRNA (PMID 29432896)
- [Air Pollutants results in increased abundance of the compound] which results in increased expression of EXPH5 mRNA (PMID 38156290)
- [Vehicle Emissions results in increased abundance of the compound] which results in increased expression of EXPH5 mRNA (PMID 36877189)
- [Air Pollutants results in increased abundance of the compound] which results in decreased expression of EXT1 mRNA (PMID 37586242)
- [[Gasoline co-treated with 1-Butanol] results in increased abundance of [the compound co-treated with Polycyclic Aromatic Hydrocarbons]] which results in increased expression of EXT1 mRNA (PMID 29432896)
- [Air Pollutants results in increased abundance of the compound] which results in decreased expression of EXT2 mRNA (PMID 37586242)
- [Air Pollutants results in increased abundance of the compound] which results in decreased expression of EXTL2 mRNA (PMID 37586242)
- [Air Pollutants results in increased abundance of the compound analog] which results in decreased expression of EYA1 mRNA (PMID 38156290)
- [Air Pollutants results in increased abundance of the compound] which results in decreased expression of EYA1 mRNA (PMID 38156290)
- Acetylcysteine inhibits the reaction [[Vehicle Emissions results in increased abundance of the compound] which results in decreased expression of EZH2 protein] (PMID 31551408)
- [Air Pollutants results in increased abundance of the compound] which results in decreased expression of EZH2 mRNA (PMID 37586242)
- IL7R mRNA alternative form inhibits the reaction [the compound results in decreased expression of EZH2 mRNA] (PMID 35303175)
- [Vehicle Emissions results in increased abundance of the compound] which results in decreased expression of EZH2 protein (PMID 31551408)
- [[Gasoline co-treated with isobutyl alcohol] results in increased abundance of [the compound co-treated with Polycyclic Aromatic Hydrocarbons]] which results in decreased expression of EZR mRNA (PMID 29432896)
- [[Vehicle Emissions results in increased abundance of Air Pollutants] which results in increased abundance of the compound] which results in decreased expression of EZR protein (PMID 37141245)
- [Air Pollutants results in increased abundance of the compound analog] which results in decreased expression of F2R mRNA (PMID 38156290)
- [Air Pollutants results in increased abundance of the compound] which results in decreased expression of F2R mRNA (PMID 37586242, 38156290)
- F2RL1 mRNA promotes the reaction [the compound results in increased expression of IL6 mRNA] (PMID 26160521)
- [[Gasoline co-treated with 1-Butanol] results in increased abundance of [the compound co-treated with Polycyclic Aromatic Hydrocarbons]] which results in increased expression of F2RL1 mRNA (PMID 29432896)
- [[Gasoline co-treated with Ethanol] results in increased abundance of [the compound co-treated with Polycyclic Aromatic Hydrocarbons]] which results in increased expression of F2RL1 mRNA (PMID 29432896)
- [[Gasoline co-treated with isobutyl alcohol] results in increased abundance of [the compound co-treated with Polycyclic Aromatic Hydrocarbons]] which results in increased expression of F2RL1 mRNA (PMID 29432896)
- [Gasoline results in increased abundance of [the compound co-treated with Polycyclic Aromatic Hydrocarbons]] which results in increased expression of F2RL1 mRNA (PMID 29432896)
- [Air Pollutants results in increased abundance of the compound] which results in decreased methylation of F3 promoter (PMID 24385016)
- Cytochalasin D inhibits the reaction [the compound results in increased expression of F3 mRNA] (PMID 25858758)
- diphenyleneiodonium inhibits the reaction [the compound results in increased expression of F3 mRNA] (PMID 24752501)
- F3 protein affects the reaction [the compound results in increased secretion of IL6 protein] (PMID 17450221)
- [[Gasoline co-treated with 1-Butanol] results in increased abundance of [the compound co-treated with Polycyclic Aromatic Hydrocarbons]] which results in increased expression of F3 mRNA (PMID 29432896)
- [[Gasoline co-treated with Ethanol] results in increased abundance of [the compound co-treated with Polycyclic Aromatic Hydrocarbons]] which results in increased expression of F3 mRNA (PMID 29432896)
- [[Gasoline co-treated with isobutyl alcohol] results in increased abundance of [the compound co-treated with Polycyclic Aromatic Hydrocarbons]] which results in increased expression of F3 mRNA (PMID 29432896)
- [Gasoline results in increased abundance of [the compound co-treated with Polycyclic Aromatic Hydrocarbons]] which results in increased expression of F3 mRNA (PMID 29432896)
- NOX4 protein promotes the reaction [the compound results in increased expression of F3 mRNA] (PMID 24752501)
- U 0126 inhibits the reaction [the compound results in increased expression of F3 mRNA] (PMID 25858758)
- [Air Pollutants results in increased abundance of the compound] which results in increased expression of F7 mRNA (PMID 37586242)
- [Air Pollutants results in increased abundance of the compound] which results in decreased expression of F8 mRNA (PMID 37586242)
- [Air Pollutants results in increased abundance of the compound] which results in decreased expression of FAAP100 mRNA (PMID 38156290)
- [[Gasoline co-treated with Ethanol] results in increased abundance of [the compound co-treated with Polycyclic Aromatic Hydrocarbons]] which results in increased expression of FAAP100 mRNA (PMID 29432896)
- 2-methyl-2H-pyrazole-3-carboxylic acid (2-methyl-4-o-tolylazophenyl)amide inhibits the reaction [the compound results in decreased expression of FAAP20 mRNA] (PMID 28655636)
- [[Gasoline co-treated with 1-Butanol] results in increased abundance of [the compound co-treated with Polycyclic Aromatic Hydrocarbons]] which results in increased expression of FAAP20 mRNA (PMID 29432896)
- [[Gasoline co-treated with Ethanol] results in increased abundance of [the compound co-treated with Polycyclic Aromatic Hydrocarbons]] which results in increased expression of FAAP20 mRNA (PMID 29432896)
- [Air Pollutants results in increased abundance of the compound] which results in decreased expression of FABP3 mRNA (PMID 38156290)
- [Air Pollutants results in increased abundance of the compound analog] which results in increased expression of FABP5 mRNA (PMID 38156290)
- [Air Pollutants results in increased abundance of the compound] which results in decreased expression of FADD mRNA (PMID 37586242)
- [Air Pollutants results in increased abundance of the compound analog] which results in decreased expression of FADS2 mRNA (PMID 38156290)
- [Air Pollutants results in increased abundance of the compound] which results in decreased expression of FADS2 mRNA (PMID 38156290)
- [Gasoline results in increased abundance of [the compound co-treated with Polycyclic Aromatic Hydrocarbons]] which results in decreased expression of FADS2 mRNA (PMID 29432896)
- oxidized-L-alpha-1-palmitoyl-2-arachidonoyl-sn-glycero-3-phosphorylcholine promotes the reaction [the compound affects the expression of FAF1 mRNA] (PMID 17655762)
- the compound promotes the reaction [oxidized-L-alpha-1-palmitoyl-2-arachidonoyl-sn-glycero-3-phosphorylcholine affects the expression of FAF1 mRNA] (PMID 17655762)
- [Air Pollutants results in increased abundance of the compound] which results in increased expression of FAH mRNA (PMID 38156290)
- [Air Pollutants results in increased abundance of the compound] which results in decreased expression of FAHD1 mRNA (PMID 37586242)
- [Air Pollutants results in increased abundance of the compound] which results in decreased expression of FAIM mRNA (PMID 37586242)
- [[Vehicle Emissions results in decreased abundance of the compound] which co-treated with Allergens] results in increased expression of FAIM2 mRNA (PMID 38851342)
- [Air Pollutants results in increased abundance of the compound] which results in decreased expression of FAM102B mRNA (PMID 37586242)
- [Air Pollutants results in increased abundance of the compound] which results in decreased expression of FAM104A mRNA (PMID 37586242)
- [Air Pollutants results in increased abundance of the compound] which results in increased expression of FAM104A mRNA (PMID 38200189)
- [Air Pollutants results in increased abundance of the compound analog] which results in decreased expression of FAM107A mRNA (PMID 38156290)
- [Air Pollutants results in increased abundance of the compound] which results in decreased expression of FAM107A mRNA (PMID 38156290)
- 2-methyl-2H-pyrazole-3-carboxylic acid (2-methyl-4-o-tolylazophenyl)amide inhibits the reaction [the compound results in increased expression of FAM110A mRNA] (PMID 28655636)
- [Air Pollutants results in increased abundance of the compound] which results in decreased expression of FAM110A mRNA (PMID 38156290)
- [[Gasoline co-treated with 1-Butanol] results in increased abundance of [the compound co-treated with Polycyclic Aromatic Hydrocarbons]] which results in increased expression of FAM110A mRNA (PMID 29432896)
- [Air Pollutants results in increased abundance of the compound analog] which results in increased expression of FAM110B mRNA (PMID 38156290)
- [Air Pollutants results in increased abundance of the compound] which results in increased expression of FAM110B mRNA (PMID 38156290)
- [Air Pollutants results in increased abundance of the compound analog] which results in increased expression of FAM110C mRNA (PMID 38156290)
- [Air Pollutants results in increased abundance of the compound] which results in increased expression of FAM110C mRNA (PMID 38156290)
- [[Gasoline co-treated with 1-Butanol] results in increased abundance of [the compound co-treated with Polycyclic Aromatic Hydrocarbons]] which results in decreased expression of FAM111A mRNA (PMID 29432896)
- [[Gasoline co-treated with Ethanol] results in increased abundance of [the compound co-treated with Polycyclic Aromatic Hydrocarbons]] which results in decreased expression of FAM111A mRNA (PMID 29432896)
- [Air Pollutants results in increased abundance of the compound] which results in decreased expression of FAM111A-DT mRNA (PMID 37586242, 38156290)
- [Air Pollutants results in increased abundance of the compound] which results in decreased expression of FAM111B mRNA (PMID 38156290)
- [Air Pollutants results in increased abundance of the compound] which results in decreased expression of FAM114A1 mRNA (PMID 37586242)
- [Air Pollutants results in increased abundance of the compound] which results in decreased expression of FAM114A2 mRNA (PMID 37586242)
- [Vehicle Emissions results in increased abundance of the compound] which results in decreased expression of FAM114A2 mRNA (PMID 36877189)
- [[Vehicle Emissions results in increased abundance of the compound] which co-treated with Allergens] results in increased expression of FAM117B mRNA (PMID 38851342)
- [Air Pollutants results in increased abundance of the compound] which results in increased expression of FAM118A mRNA (PMID 37586242)
- [Air Pollutants results in increased abundance of the compound] which results in increased expression of FAM120AOS mRNA (PMID 38156290)
- [Air Pollutants results in increased abundance of the compound analog] which results in decreased expression of FAM124A mRNA (PMID 38156290)
- [Air Pollutants results in increased abundance of the compound] which results in decreased expression of FAM124A mRNA (PMID 38156290)
- [Air Pollutants results in increased abundance of the compound] which affects the methylation of FAM124B gene (PMID 29935799)
- [Air Pollutants results in increased abundance of the compound] which results in decreased expression of FAM131C mRNA (PMID 38200189)
- [Air Pollutants results in increased abundance of the compound] which results in decreased expression of FAM13A mRNA (PMID 38156290)
- [Air Pollutants results in increased abundance of the compound] which results in decreased expression of FAM13B mRNA (PMID 37586242)
- [[Gasoline co-treated with 1-Butanol] results in increased abundance of [the compound co-treated with Polycyclic Aromatic Hydrocarbons]] which results in decreased expression of FAM153B mRNA (PMID 29432896)
- [Vehicle Emissions results in increased abundance of the compound] which results in decreased expression of FAM161B mRNA (PMID 36877189)
- [Air Pollutants results in increased abundance of the compound] which results in decreased expression of FAM162B mRNA (PMID 37586242)
- [Air Pollutants results in increased abundance of the compound] which results in increased expression of FAM167A mRNA (PMID 38156290)
- [[Gasoline co-treated with Ethanol] results in increased abundance of [the compound co-treated with Polycyclic Aromatic Hydrocarbons]] which results in increased expression of FAM167A mRNA (PMID 29432896)
- [Air Pollutants results in increased abundance of the compound] which results in decreased expression of FAM168A mRNA (PMID 37586242)
- [Air Pollutants results in increased abundance of the compound analog] which results in increased expression of FAM169A mRNA (PMID 38156290)
- [Air Pollutants results in increased abundance of the compound] which results in increased expression of FAM169A mRNA (PMID 38156290)
- [Air Pollutants results in increased abundance of the compound] which results in decreased expression of FAM171A1 mRNA (PMID 37586242)
- [Air Pollutants results in increased abundance of the compound] which results in increased expression of FAM171A2 mRNA (PMID 37586242)
- [Air Pollutants results in increased abundance of the compound] which results in decreased expression of FAM174A mRNA (PMID 37586242)
- [[Gasoline co-treated with 1-Butanol] results in increased abundance of [the compound co-treated with Polycyclic Aromatic Hydrocarbons]] which results in increased expression of FAM174A mRNA (PMID 29432896)
- [Air Pollutants results in increased abundance of the compound] which results in decreased expression of FAM177A1 mRNA (PMID 37586242)
- [Air Pollutants results in increased abundance of the compound] which results in decreased expression of FAM200B mRNA (PMID 37586242)
- [Vehicle Emissions results in increased abundance of the compound] which results in decreased expression of FAM200B mRNA (PMID 36877189)
- [Air Pollutants results in increased abundance of the compound] which results in decreased expression of FAM200C mRNA (PMID 37586242)
- [Air Pollutants results in increased abundance of the compound] which results in decreased expression of FAM204A mRNA (PMID 37586242)
- [[Gasoline co-treated with 1-Butanol] results in increased abundance of [the compound co-treated with Polycyclic Aromatic Hydrocarbons]] which results in increased expression of FAM20C mRNA (PMID 29432896)
- [Air Pollutants results in increased abundance of the compound] which results in decreased expression of FAM210A mRNA (PMID 37586242)
- [Vehicle Emissions results in increased abundance of the compound] which results in increased expression of FAM210A mRNA (PMID 36877189)
- [Air Pollutants results in increased abundance of the compound] which results in decreased expression of FAM210B mRNA (PMID 37586242)
- [Air Pollutants results in increased abundance of the compound] which results in increased expression of FAM210B mRNA (PMID 38200189)
- [Air Pollutants results in increased abundance of the compound] which results in increased expression of FAM215A mRNA (PMID 37586242)
- [Air Pollutants results in increased abundance of the compound] which results in decreased expression of FAM216A mRNA (PMID 37586242)

Compound: Particulate Matter (MeSH D052638)
